RHEA:39963: 2-hexadecanoylglycerol + H2O = glycerol + hexadecanoate + H(+)

Participants:
- 2-hexadecanoylglycerol [2-palmitoylglycerol]: CHEBI:75455; formula C19H38O4, charge 0; SMILES CCCCCCCCCCCCCCCC(=O)OC(CO)CO
- H2O [water]: CHEBI:15377; formula H2O, charge 0; SMILES O
- glycerol: CHEBI:17754; formula C3H8O3, charge 0; SMILES OCC(O)CO
- hexadecanoate: CHEBI:7896; formula C16H31O2, charge -1; SMILES CCCCCCCCCCCCCCCC(=O)[O-]
- H(+) [hydron]: CHEBI:15378; formula H, charge 1; SMILES [H+]
Reaction SMILES (left to right): CCCCCCCCCCCCCCCC(=O)OC(CO)CO.[H]O[H]>>OCC(O)CO.CCCCCCCCCCCCCCCC(=O)[O-].[H+]
Status: approved, chemically balanced.
Specific form of: a 2-acylglycerol + H2O = glycerol + a fatty acid + H(+) (RHEA:44688)

Enzymes curated in Swiss-Prot (27 proteins, 11 organisms):
- Homo sapiens (Human): ABHD16A, Phosphatidylserine lipase ABHD16A (O95870; physiological direction left-to-right; experimental; PMID:25290914); PNPLA6, Patatin-like phospholipase domain-containing protein 6 (Q8IY17; physiological direction left-to-right; experimental; PMID:11927584); ABHD12, Lysophosphatidylserine lipase ABHD12 (Q8N2K0; physiological direction left-to-right; experimental; PMID:22969151, PMID:30237167); MGLL, Monoglyceride lipase (Q99685; physiological direction left-to-right; experimental; PMID:22969151, PMID:24368842); ABHD6, Monoacylglycerol lipase ABHD6 (Q9BV23; physiological direction left-to-right; experimental; PMID:22969151)
- Mus musculus (Mouse): Mgll, Monoglyceride lipase (O35678; physiological direction left-to-right; experimental; PMID:20554061); Pnpla6, Patatin-like phospholipase domain-containing protein 6 (Q3TRM4; physiological direction left-to-right; by similarity); Abhd6, Monoacylglycerol lipase ABHD6 (Q8R2Y0; physiological direction left-to-right; by similarity); Abhd12, Lysophosphatidylserine lipase ABHD12 (Q99LR1; by similarity); Abhd16a, Phosphatidylserine lipase ABHD16A (Q9Z1Q2; by similarity)
- Saccharomyces cerevisiae (strain ATCC 204508 / S288c) (Baker's yeast): YJU3, Monoglyceride lipase (P28321; physiological direction left-to-right; experimental; PMID:20554061)
- Bos taurus (Bovine): ABHD12, Lysophosphatidylserine lipase ABHD12 (Q08DW9; by similarity); ABHD16A, Phosphatidylserine lipase ABHD16A (Q1JPD2; by similarity); ABHD6, Monoacylglycerol lipase ABHD6 (Q1LZ86; physiological direction left-to-right; by similarity)
- Danio rerio (Zebrafish) (Brachydanio rerio): abhd12, Lysophosphatidylserine lipase ABHD12 (Q08C93; by similarity)
- Gallus gallus (Chicken): ABHD12, Lysophosphatidylserine lipase ABHD12 (Q5ZIN0; by similarity)
- Macaca fascicularis (Crab-eating macaque) (Cynomolgus monkey): ABHD12, Lysophosphatidylserine lipase ABHD12 (Q4R766; by similarity); ABHD16A, Phosphatidylserine lipase ABHD16A (Q4R8P0; by similarity)
- Pongo abelii (Sumatran orangutan) (Pongo pygmaeus abelii): ABHD16A, Phosphatidylserine lipase ABHD16A (Q5R6S0; by similarity); PNPLA6, Patatin-like phospholipase domain-containing protein 6 (Q5RDS0; physiological direction left-to-right; by similarity)
- Rattus norvegicus (Rat): Abhd6, Monoacylglycerol lipase ABHD6 (Q5XI64; physiological direction left-to-right; by similarity); Abhd12, Lysophosphatidylserine lipase ABHD12 (Q6AYT7; by similarity); Abhd16a, Phosphatidylserine lipase ABHD16A (Q6MG55; by similarity); Mgll, Monoglyceride lipase (Q8R431; by similarity)
- Xenopus laevis (African clawed frog): abhd6-a, Monoacylglycerol lipase abhd6-A (Q6GLL2; physiological direction left-to-right; by similarity); abhd6-b, Monoacylglycerol lipase abhd6-B (Q7SY73; physiological direction left-to-right; by similarity)
- Xenopus tropicalis (Western clawed frog) (Silurana tropicalis): abhd12, Lysophosphatidylserine lipase ABHD12 (B4F753; by similarity)

Literature: PMID:25290914, PMID:24368842, PMID:22969151, PMID:20554061
